EC 1.14.13.238: dimethylamine monooxygenase (BRENDA)
Reaction: Dimethylamine + NADPH + H+ + O2 = methylamine + formaldehyde + NADP+ + H2O
Class: Oxidoreductases > Acting on paired donors, with incorporation or reduction of molecular oxygen > With NADH or NADPH as one donor, and incorporation of one atom of oxygen into the other donor
Synonyms: dimethylamine mono-oxygenase, dmmABC, secondary amine mono-oxygenase, secondary amine monooxygenase
MetaCyc pathways: trimethylamine degradation

Eady, R.; Large, P. Bacterial oxidation of dimethylamine, a new mono-oxygenase reaction (1969), Biochem. J., 111, 37P-38P .
Organisms: Aminobacter aminovorans
Substrates and products: dimethylamine + NADPH + H+ + O2 -> methylamine + formaldehyde + NADP+ + H2O; no activity with methylamine, methanol or formaldehyde. The partially purified enzyme shows no significant activity with primary, tertiary and quaternary amines, nor with sarcosine
Cofactors: NADH (NADH can replace NADPH as electron donor and is slightly (1-2fold) more active); NADPH
Inhibitors (-): Dimethylamine (the enzyme is inhibited by dimethylamine concentrations above 1 mM); dimethylamine oxidation is not inhibited by semicarbazide hydrochloride
Source tissue: culture condition:dimethylamine-grown cell
pH range: 5.8-7.3
Purification: partial purification
Names used: dmmABC

Eady, R.; Jarman, T.; Large, P. Microbial oxidation of amines. Partial purification of a mixed-function secondary-amine oxidase system from Pseudomonas aminovorans that contains an enzymically active cytochrome-P-420-type haemoprotein (1971), Biochem. J., 125, 449-459 .
Organisms: Aminobacter aminovorans
Substrates and products: diethylamine + NADH + H+ + O2 -> ethylamine + acetaldehyde + NAD+ + H2O (40% activity compared to dimethylamine); dimethylamine + NADH + H+ + O2 -> methylamine + formaldehyde + NAD+ + H2O (100% activity); dimethylamine + NADPH + H+ + O2 -> methylamine + formaldehyde + NADP+ + H2O (good substrate); ethyl-n-propylamine + NADH + H+ + O2 -> ? (22% activity compared to dimethylamine); ethylamine + NADH + H+ + O2 -> ? (65% activity compared to dimethylamine); methyl-n-propylamine + NADH + H+ + O2 -> ? (87% activity compared to dimethylamine); no activity with methylamine, ethylamine, n-propylamine, ethanolamine, aniline, 1,2-diaminopropane, 1,3-diaminopropane, di-isopropylamine, di-n-propylamine, di-isobutylamine, di-n-butylamine, diethanolamine, methyl-n-octylamine, N-methylaniline, benzylmethylamine, putrescine, spermidine, piperidine, sarcosine, N-methylglutamate, noradrenaline, trimethylamine, triethylamine, N,N-dimethylaniline, tetramethylammonium chloride, and tetraethylammonium chloride; n-butylmethylamine + NADH + H+ + O2 -> ? (54% activity compared to dimethylamine); n-methylethanolamine + NADH + H+ + O2 -> ? (19% activity compared to dimethylamine)
Cofactors: NADH; NADPH
Inhibitors (-): Dimethylamine (substrate inhibition at concentrations higher than 1 mM)
KM: 0.0065 mM for NADH (at pH 6.8 and 28°C); 0.0132 mM for NADPH (at pH 6.8 and 28°C); 0.041 mM for ethylamine (at pH 6.8 and 28°C); 0.058 mM for Dimethylamine (at pH 6.8 and 28°C); 0.345 mM for Diethylamine (at pH 6.8 and 28°C); 0.63 mM for methyl-n-propylamine (at pH 6.8 and 28°C); 0.75 mM for N-Methylethanolamine (at pH 6.8 and 28°C); 4.16 mM for ethyl-n-propylamine (at pH 6.8 and 28°C); 5.4 mM for n-butylmethylamine (at pH 6.8 and 28°C)
Source tissue: culture condition:ethylamine-grown cell
pH optimum: 7
Purification: ammonium sulfate precipitation and DEAE-cellulose column chromatography

Lidbury, I.; Mausz, M.A.; Scanlan, D.J.; Chen, Y. Identification of dimethylamine monooxygenase in marine bacteria reveals a metabolic bottleneck in the methylated amine degradation pathway (2017), ISME J., 11, 1592-1601 .
Organisms: Ruegeria pomeroyi
Natural substrates and products: dimethylamine + NADPH + H+ + O2 -> methylamine + formaldehyde + NADP+ + H2O
Cofactors: NADPH
Cloning: expressed in Escherichia coli BLR(DE3)pLysS cells
Names used: dmmABC

Hawkins, B.; Dawson, J.; Hawkins, B.; Dawson, J. Intrasubstituent isotope effect studies of oxidative N-demethylations catalyzed by secondary amine monooxygenase. Comparison to cytochrome P-450 (1992), J. Am. Chem. Soc., 114, 3547-3549 .
Organisms: Aminobacter aminovorans
Natural substrates and products: dimethylamine + NADPH + H+ + O2 -> methylamine + formaldehyde + NADP+ + H2O
Cofactors: NADPH
KM: 0.0665 mM for Dimethylamine (pH and temperature not specified in the publication)
Names used: secondary amine monooxygenase

Alberta, J.; Andersson, L.; Dawson, J. Spectroscopic characterization of secondary amine mono-oxygenase. Comparison to cytochrome P-450 and myoglobin (1989), J. Biol. Chem., 264, 20467-20473 .
Organisms: Aminobacter aminovorans
Natural substrates and products: dimethylamine + NADPH + H+ + O2 -> methylamine + formaldehyde + NADP+ + H2O
Cofactors: heme; NADPH
Names used: secondary amine mono-oxygenase

Green, J.; Large, P. Subcellular localization and properties of partially purified dimethylamine and trimethylamine mono-oxygenase activities in Candida utilis (1984), J. Gen. Microbiol., 130, 2577-2588 .
Organisms: Cyberlindnera jadinii, Cyberlindnera jadinii WY-3
Substrates and products: dibutylamine + NADH + H+ + O2 -> butylamine + acetaldehyde + NAD+ + H2O [Cyberlindnera jadinii, Cyberlindnera jadinii WY-3]; diethylamine + NADH + H+ + O2 -> ethylamine + acetaldehyde + NAD+ + H2O [Cyberlindnera jadinii, Cyberlindnera jadinii WY-3]; diethylmethylamine + NADH + H+ + O2 -> ? [Cyberlindnera jadinii, Cyberlindnera jadinii WY-3]; dimethylamine + NADH + H+ + O2 -> methylamine + formaldehyde + NAD+ + H2O [Cyberlindnera jadinii, Cyberlindnera jadinii WY-3]; dimethylamine + NADPH + H+ + O2 -> methylamine + formaldehyde + NADP+ + H2O [Cyberlindnera jadinii, Cyberlindnera jadinii WY-3]; dimethylethylamine + NADH + H+ + O2 -> ? [Cyberlindnera jadinii]; dipropylamine + NADH + H+ + O2 -> propylamine + acetaldehyde + NAD+ + H2O [Cyberlindnera jadinii]; ethylbutylamine + NADH + H+ + O2 -> ? [Cyberlindnera jadinii]; ethylpropylamine + NADH + H+ + O2 -> ? [Cyberlindnera jadinii]; methylbutylamine + NADH + H+ + O2 -> ? [Cyberlindnera jadinii]; methylethanolamine + NADH + H+ + O2 -> ? [Cyberlindnera jadinii]; methylethylamine + NADH + H+ + O2 -> ? [Cyberlindnera jadinii]; methylisopropylamine + NADH + H+ + O2 -> ? [Cyberlindnera jadinii]; methyloctylamine + NADH + H+ + O2 -> ? [Cyberlindnera jadinii]; methylpropylamine + NADH + H+ + O2 -> ? [Cyberlindnera jadinii]; propylbutylamine + NADH + H+ + O2 -> ? [Cyberlindnera jadinii]; triethylamine + NADH + H+ + O2 -> ? [Cyberlindnera jadinii]; trimethylamine + NADH + H+ + O2 -> ? [Cyberlindnera jadinii]
Cofactors: FAD [Cyberlindnera jadinii]; FMN [Cyberlindnera jadinii]; NADH (NADH is the more efficient donor compared to NADPH) [Cyberlindnera jadinii]; NADPH (NADH is the more efficient donor compared to NADPH) [Cyberlindnera jadinii]
Inhibitors (-): 2,2'-bipyridyl (12.7% inhibition at 0.5 mM) [Cyberlindnera jadinii]; carbon monoxide (complete inhibition at 30 s bubbling) [Cyberlindnera jadinii]; Cuprizone (4.9% inhibition at 12.5 mM) [Cyberlindnera jadinii]; EDTA (9.8% inhibition at 2.5 mM) [Cyberlindnera jadinii]; hydroxylammonium chloride (99% inhibition at 0.5 mM) [Cyberlindnera jadinii]; Lilly 53325 (65.6% inhibition at 0.5 mM) [Cyberlindnera jadinii]; mercaptoethanol (67.3% inhibition at 0.5 mM) [Cyberlindnera jadinii]; not inhibited by aminoacetonitrile, metyrapone, iodoacetamide, and N-ethylmaleimide [Cyberlindnera jadinii]; pargyline hydrochloride (15.7% inhibition at 1.16 mM) [Cyberlindnera jadinii]; potassium cyanide (78.7% inhibition at 0.5 mM) [Cyberlindnera jadinii]; Proadifen hydrochloride (71.7% inhibition at 0.5 mM) [Cyberlindnera jadinii]; Sodium azide (14.6% inhibition at 5 mM) [Cyberlindnera jadinii]; Sodium mersalyl (96.4% inhibition at 0.5 mM) [Cyberlindnera jadinii]; sodium p-hydroxymercuribenzoate (94.1% inhibition at 0.2 mM) [Cyberlindnera jadinii]; Tetramethylammonium chloride (20.7% inhibition at 5 mM) [Cyberlindnera jadinii]; trans-2-phenylcyclopropylamine (60.6% inhibition at 0.25 mM) [Cyberlindnera jadinii]
KM: 0.000833 mM for diethylmethylamine (with NADH as cosubstrate, at pH 7.0 and 25°C) [Cyberlindnera jadinii]; 0.00118 mM for trimethylamine (with NADH as cosubstrate, at pH 7.0 and 25°C) [Cyberlindnera jadinii]; 0.004 mM for dimethylethylamine (with NADH as cosubstrate, at pH 7.0 and 25°C) [Cyberlindnera jadinii]; 0.00444 mM for triethylamine (with NADH as cosubstrate, at pH 7.0 and 25°C) [Cyberlindnera jadinii]; 0.0217 mM for Diethylamine (with NADH as cosubstrate, at pH 7.0 and 25°C) [Cyberlindnera jadinii]; 0.0283 mM for dibutylamine (with NADH as cosubstrate, at pH 7.0 and 25°C) [Cyberlindnera jadinii]; 0.0285 mM for NADH (at pH 7.0 and 25°C) [Cyberlindnera jadinii]; 0.0294 mM for methylbutylamine (with NADH as cosubstrate, at pH 7.0 and 25°C) [Cyberlindnera jadinii]; 0.0368 mM for Dimethylamine (with NADH as cosubstrate, at pH 7.0 and 25°C) [Cyberlindnera jadinii]; 0.0704 mM for methyloctylamine (with NADH as cosubstrate, at pH 7.0 and 25°C) [Cyberlindnera jadinii]; 0.08 mM for Methylpropylamine (with NADH as cosubstrate, at pH 7.0 and 25°C) [Cyberlindnera jadinii]; 0.093 mM for methylethylamine (with NADH as cosubstrate, at pH 7.0 and 25°C) [Cyberlindnera jadinii]; 0.125 mM for ethylbutylamine (with NADH as cosubstrate, at pH 7.0 and 25°C) [Cyberlindnera jadinii]; 0.166 mM for NADPH (at pH 7.0 and 25°C) [Cyberlindnera jadinii]; 0.278 mM for methylisopropylamine (with NADH as cosubstrate, at pH 7.0 and 25°C) [Cyberlindnera jadinii]; 0.303 mM for dipropylamine (with NADH as cosubstrate, at pH 7.0 and 25°C) [Cyberlindnera jadinii]; 0.654 mM for Methylethanolamine (with NADH as cosubstrate, at pH 7.0 and 25°C) [Cyberlindnera jadinii]; 0.8 mM for propylbutylamine (with NADH as cosubstrate, at pH 7.0 and 25°C) [Cyberlindnera jadinii]; 0.833 mM for ethylpropylamine (with NADH as cosubstrate, at pH 7.0 and 25°C) [Cyberlindnera jadinii]
Localisation: smooth endoplasmic reticulum [Cyberlindnera jadinii]
Thermal stability: 23 °C (the enzyme remains stable after 6 h at 23°C) [Cyberlindnera jadinii]
Purification: Sepharose 2B column chromatography and 4-aminobutyl-Sepharose 4B column chromatography [Cyberlindnera jadinii]
Names used: dimethylamine mono-oxygenase [Cyberlindnera jadinii]